Pcdha12
Organism: Mus musculus

Receptors in cell-cell communication lists:
1. Dlg4 (MAGUK scaffold protein DLG4): listed by NicheNet v1; predicted
2. Pcdha12: listed by CellChatDB v2; PCDH signalling; cell-cell contact; PMID 35253643, 32694982